pompilidotoxin beta
Rattus norvegicus, Comparative Toxicogenomics Database, MeSH C115329

Effects on cell and tissue processes:
- pompilidotoxin beta results in increased voltage-gated sodium channel activity, in Pituitary Gland, Cell Line, Tumor (PMID 35052766)
- sparsentan inhibits the reaction [pompilidotoxin beta results in increased voltage-gated sodium channel activity], in Pituitary Gland, Cell Line, Tumor (PMID 35052766)
